nucle prote

Organism: Plasmodium falciparum 3D7
Source: Malaria Parasite Metabolic Pathways (MPMP)

Roles in the map and the genes that fill them:
- PF3D7_1227600: kinetochore protein SPC24, putative
- PF3D7_1023900
- PF3D7_1362200: RuvB-like helicase 3
- PF3D7_1017000: DNA polymerase delta catalytic subunit
- PF3D7_1111100
- PF3D7_1361900: proliferating cell nuclear antigen 1
- PF3D7_1408400: FANCJ-like helicase, putative
- PF3D7_1415000: uracil-DNA glycosylase
- PF3D7_1433500
- PF3D7_0218000
- PF3D7_0219600: replication factor c subunit 1
- PF3D7_0305600
- PF3D7_0408500
- PF3D7_1477000
- PF3D7_0505500: DNA mismatch repair protein MSH6, putative
- PF3D7_0510500: topoisomerase I
- PF3D7_0513600
- PF3D7_0527000: DNA replication licensing factor MCM3, putative
- PF3D7_0605800
- PF3D7_0904800: replication protein A1, small fragment
- PF3D7_0910900: DNA primase large subunit, putative
- PF3D7_1203000: origin recognition complex subunit 1
- PF3D7_1211700: DNA replication licensing factor MCM5, putative
- PF3D7_1216900: DNA-binding chaperone, putative
- PF3D7_1226600: proliferating cell nuclear antigen 2
- PF3D7_1241700: replication factor C subunit 4, putative
- PF3D7_1441400: FACT complex subunit SSRP1, putative
- PF3D7_0926900: replication termination factor, putative
- PF3D7_1317100: DNA replication licensing factor MCM4
- PF3D7_0705400: DNA replication licensing factor MCM7
- PF3D7_0814200: DNA/RNA-binding protein Alba 1
- PF3D7_1346300
- PF3D7_1006200: DNA/RNA-binding protein Alba 3
- PF3D7_1347500: DNA/RNA-binding protein Alba 4
- PF3D7_1463200: replication factor C subunit 3, putative
- PF3D7_0623900: ribonuclease H2 subunit A, putative
- PF3D7_0915200: ribonuclease H2 subunit C, putative
- PF3D7_0508800
- PF3D7_0112000
- PF3D7_0817900: high mobility group protein B2
- PF3D7_1014600: transcriptional coactivator ADA2
- PF3D7_1106000: RuvB-like helicase 2
- PF3D7_0517400: FACT complex subunit SPT16, putative
- PF3D7_1202900: high mobility group protein B1
- PF3D7_1308900: mRNA-decapping enzyme 2, putative
- PF3D7_1227100
- PF3D7_1368200: ABC transporter E family member 1, putative
- PF3D7_0729400: ribosome biogenesis protein BRX1 homolog, putative
- PF3D7_1008800: nucleolar protein 5, putative
- PF3D7_1028300: rRNA-processing protein EBP2, putative
- PF3D7_1028400
- PF3D7_1107700: pescadillo homolog
- PF3D7_1118500: nucleolar protein 56, putative
- PF3D7_1146000: ribosome assembly protein 4, putative
- PF3D7_1309500: H/ACA ribonucleoprotein complex subunit 1, putative
- PF3D7_1357700
- PF3D7_1407100: rRNA 2'-O-methyltransferase fibrillarin, putative
- PF3D7_1009400
- PF3D7_1332400
- PF3D7_0308600: pre-mRNA-processing factor 19, putative
- PF3D7_1032100: mRNA-decapping enzyme subunit 1, putative
- PF3D7_1129400: RNA (cytosine-C(5))-methyltransferase, putative
- PF3D7_1438500: cleavage and polyadenylation specificity factor subunit 3, putative
- PF3D7_1474900: trailer hitch homolog, putative
- PF3D7_0909400
- PF3D7_0925200: ribosomal RNA-processing protein 8, putative
- PF3D7_0933000: cstf domain-containing protein, putative
- PF3D7_1235500: mRNA methyltransferase, putative, METTL14
- PF3D7_1237600: periodic tryptophan protein 1, putative
- PF3D7_1360900: RNA-binding protein, putative
- PF3D7_0811300
- PF3D7_0823200: RNA-binding protein, putative
- PF3D7_0812500: RNA-binding protein, putative
- PF3D7_0810600: ATP-dependent RNA helicase dbp1, putative
- PF3D7_1004400: RNA-binding protein, putative
- PF3D7_1006800: G-strand-binding protein 2
- PF3D7_1011800: PRE-binding protein
- PF3D7_1022000: RNA-binding protein uis12, putative
- PF3D7_1107300: polyadenylate-binding protein-interacting protein 1, putative
- PF3D7_1359400: Cugbp Elav-like family member 1
- PF3D7_1360100: RNA-binding protein, putative
- PF3D7_1409800: CUGBP Elav-like family member 2
- PF3D7_1415300: RNA-binding protein Nova-1, putative
- PF3D7_1445200: ATP-dependent RNA helicase MAK5, putative
- PF3D7_1445900: ATP-dependent RNA helicase ddx17
- PF3D7_1459000: ATP-dependent RNA helicase DBP5
- PF3D7_0208200
- PF3D7_0209800
- PF3D7_0320800: ATP-dependent RNA helicase DDX6
- PF3D7_0511500: RNA pseudouridylate synthase, putative
- PF3D7_0515000
- PF3D7_0615400: ribonuclease, putative
- PF3D7_0903400: ATP-dependent RNA helicase ddx60, putative
- PF3D7_0917600: pre-mRNA-splicing factor ATP-dependent RNA helicase PRP43, putative
- PF3D7_0923900: polyadenylate-binding protein 2, putative
- PF3D7_0929200: RNA-binding protein, putative
- PF3D7_1235300: CCR4-NOT transcription complex subunit 4, putative
- PF3D7_1306900: U1 small nuclear ribonucleoprotein A, putative
- PF3D7_0819900: U6 snRNA-associated Sm-like protein LSm3, putative
- PF3D7_0803000: peptidyl-prolyl cis-trans isomerase
- PF3D7_1022400: serine/arginine-rich splicing factor 4
- PF3D7_1119300: splicing factor U2AF small subunit, putative
- PF3D7_1119800: alternative splicing factor ASF-1, putative
- PF3D7_1123900: 13 kda ribonucleoprotein-associated protein, putative
- PF3D7_1124400: U6 snRNA-associated Sm-like protein LSm1, putative
- PF3D7_1125500: small nuclear ribonucleoprotein Sm D1, putative
- PF3D7_1126900: small nuclear ribonucleoprotein F, putative
- PF3D7_1107000: U6 snRNA-associated Sm-like protein LSm4, putative
- PF3D7_1414800: small nuclear ribonucleoprotein-associated protein B, putative
- PF3D7_1461600: splicing factor 3B subunit 2, putative
- PF3D7_1468800
- PF3D7_0311100
- PF3D7_0323500: survival motor neuron-like protein
- PF3D7_0405400: pre-mRNA-processing-splicing factor 8, putative
- PF3D7_0503300: serine/arginine-rich splicing factor 12
- PF3D7_0517300: serine/arginine-rich splicing factor 1
- PF3D7_0520300
- PF3D7_0623600: splicing factor-like protein, putative
- PF3D7_0909800
- PF3D7_0935000: U2 small nuclear ribonucleoprotein B'', putative
- PF3D7_1209200: U6 snRNA-associated Sm-like protein LSm7, putative
- PF3D7_1234800: splicing factor 3B subunit 3, putative
- PF3D7_0802100
- PF3D7_0708100: DNA-directed RNA polymerases I, II, and III subunit RPABC5, putative
- PF3D7_0714500: transcription elongation factor s-II, putative
- PF3D7_1007700
- PF3D7_1027400
- PF3D7_1030000
- PF3D7_1033600: pre-mRNA-splicing factor cef1, putative
- PF3D7_1103800: CCR4-NOT transcription complex subunit not1-g, putative
- PF3D7_1107800: AP2 domain transcription factor, putative
- PF3D7_1128200: multiprotein bridging factor type 1, putative
- PF3D7_1139300: ap2 domain transcription factor ap2-g5, putative
- PF3D7_1146600: ooocyst rupture protein 1, putative
- PF3D7_1304900: DNA-directed RNA polymerase II subunit RPB11, putative
- PF3D7_1364800: DNA-directed RNA polymerases I, II, and III subunit RPABC1, putative
